Candidate Homo sapiens genes, from OCR of the figure and alias matching: CD274, PDCD1

Caption: a) Schematic illustration of the therapeutic modalities and component structure of NCP@pyrolipid prodrug NPs; b) NCP@pyrolipid‐mediated combination of three therapeutic modalities for triggering ICD of the tumor cells and blockading PD‐1/PD‐L1 pathway. Reproduced with permission.[] Copyright 2016, Springer Nature.
Paper: Engineering Prodrug Nanomedicine for Cancer Immunotherapy. Bin Yang, et al. Adv Sci (Weinh). 2020 Dec;7(23):2002365. PMC7709995, Figure 12
Pathway figure: Engineering Prodrug Nanomedicine for Cancer Immunotherapy
